A drug group

This drug group is Citicoline.
KEGG drug group DG00978

Members:
  D00057  Citicoline (JP18/INN)  <JP>
  D03528  Citicoline sodium (USAN)

Comment:
  ATC code: N06BX06
